Pathway: peptidoglycan recycling
Organism: Escherichia fergusonii (strain ATCC 35469 / DSM 13698 / CCUG 18766 / IAM 14443 / JCM 21226 / LMG 7866 / NBRC 102419 / NCTC 12128 / CDC 0568-73)

Class: Cell wall biogenesis

Member: Anhydro-N-acetylmuramic acid kinase, gene anmK (EFER_1403), UniProt B7LQN0, EC 2.7.1.170
  1,6-anhydro-N-acetyl-beta-muramate + ATP + H2O = N-acetyl-D-muramate 6-phosphate + ADP + H(+) [RHEA:24952]
  Evidence for the pathway: by sequence model
Member: N-acetylmuramic acid 6-phosphate etherase, gene murQ (EFER_0744), UniProt B7LKK7, EC 4.2.1.126
  N-acetyl-D-muramate 6-phosphate + H2O = N-acetyl-D-glucosamine 6-phosphate + (R)-lactate [RHEA:26410]
  Evidence for the pathway: by sequence model
Member: N-acetyl-D-glucosamine kinase, gene nagK (EFER_1283), UniProt B7LPQ4, EC 2.7.1.59
  N-acetyl-D-glucosamine + ATP = N-acetyl-D-glucosamine 6-phosphate + ADP + H(+) [RHEA:17417]
  Function: Catalyzes the phosphorylation of N-acetyl-D-glucosamine (GlcNAc) derived from cell-wall degradation, yielding GlcNAc-6-P.
  Evidence for the pathway: by sequence model
Member: Beta-hexosaminidase, gene nagZ (EFER_1821), UniProt B7LT32, EC 3.2.1.52
  Hydrolysis of terminal non-reducing N-acetyl-D-hexosamine residues in N-acetyl-beta-D-hexosaminides.
  Location: Cytoplasm
  Evidence for the pathway: by sequence model
